Data on one enzyme class from the literature (BRENDA) (part 18 of 34)
Reaction: 5,6,7,8-tetrahydrofolate + NADP+ = 7,8-dihydrofolate + NADPH + H+

IC50 (continued):
- 0.0079 mM for 5-[(Z/E)-2-(2'-methoxyphenyl)pent-1-en-1-yl]furo[2,3-d]-pyrimidine-2,4-diamine (pH 7.4, 37°C); Mus musculus [Gangjee 2009a]
- 0.008 mM for 5-((5H-dibenzo[b,f]azepin-5-yl)methyl)pyrimidine-2,4-diamine (37°C, pH not specified in the publication); Toxoplasma gondii [Bag 2010]
- 0.008 mM for N7-(cyclopropylmethyl)-N7-(1-(naphthalen-1-yl)ethyl)pyrimido[4,5-d]pyrimidine-2,4,7-triamine (pH 7.0, 37°C); Homo sapiens [Banjanac 2009]
- 0.0082 mM for 5-[3-(2,5-dimethoxyphenyl)prop-1-yn-1-yl]-6-ethylpyrimidine-2,4-diamine (pH and temperature not specified in the publication); [Candida] glabrata [Paulsen 2013]
- 0.0083 mM for N-(5,7-diaminopyrimido[4,5-d]pyrimidin-2-yl)-N-[1-(2-ethoxynaphthalen-1-yl)ethyl]-b-alanine (pH 7.0, 37°C); Escherichia coli [Banjanac 2009]
- 0.0086 mM for 2,4-diamino-5-methyl-6-(1-naphthylthio)furo[2,3-d]pyrimidine (37°C, pH not specified in the publication); Pneumocystis carinii [Gangjee 2010]
- 0.0086 mM for 5-[(Z/E)-2-(2'-methoxyphenyl)-3-methylpent-1-en-1-yl]-furo[2,3-d]pyrimidine-2,4-diamine (pH 7.4, 37°C); Homo sapiens [Gangjee 2009a]
- 0.0088 mM for N7-methyl-N7-[1-(quinolin-4-yl)ethyl]pyrimido[4,5-d]pyrimidine-2,4,7-triamine (pH 7.0, 37°C); Homo sapiens [Banjanac 2009]
- 0.0089 mM for trimethoprim (wild-type, pH 7.5, 37°C); Halalkalibacterium halodurans [Redecke 2007]
- 0.009 mM for N7-methyl-N7-(1-phenylethyl)pyrimido[4,5-d]pyrimidine-2,4,7-triamine (pH 7.0, 37°C); Homo sapiens [Banjanac 2009]
- 0.009 mM for N7-methyl-N7-[tricyclo[4.4.0.02,5]deca-1(10),2(5),6,8-tetraen-7-ylmethyl]pyrimido[4,5-d]pyrimidine-2,4,7-triamine (pH 7.0, 37°C); Homo sapiens [Banjanac 2009]
- 0.009 mM for N7-pentyl-N7-(1-(naphthalen-1-yl)ethyl)pyrimido[4,5-d]pyrimidine-2,4,7-triamine (pH 7.0, 37°C); Homo sapiens [Banjanac 2009]
- 0.0092 mM for 2,4-diamino-5-[3-(2,3-dimethoxyphenyl)prop-1-ynyl]-6-ethylpyrimidine (pH 7.0, 25°C); Bacillus anthracis [Beierlein 2008]
- 0.01 mM for 2-(2-((5,7-diaminopyrimido[4,5-d]pyrimidin-2-yl)(1-(naphthalen-1-yl)ethyl)amino)ethoxy)ethanol (pH 7.0, 37°C); Homo sapiens [Banjanac 2009]
- 0.0101 mM for trimethoprim (His-tagged enzyme, pH 7.5, 37°C); Halalkalibacterium halodurans [Redecke 2007]
- 0.0102 mM for 5-[(Z/E)-2-cyclopropyl-2-(2'-methoxyphenyl)vinyl]furo-[2,3-d]pyrimidine-2,4-diamine (pH 7.4, 37°C); Homo sapiens [Gangjee 2009a]
- 0.011 mM for 3-(2,4-diaminophenyl)-1-(3-(4-methylbenzyloxy)phenyl)prop-2-en-1-one (37°C, pH not specified in the publication); Mycobacterium avium, Pneumocystis carinii [Bag 2010]
- 0.011 mM for 6-([tricyclo[4.4.0.02,5]deca-1(10),2(5),6,8-tetraen-7-ylamino]methyl)pteridine-2,4-diamine (pH 7.0, 37°C); Escherichia coli [Banjanac 2009]
- 0.011 mM for 6-ethyl-5-[3-[3-(isoquinolin-5-yl)-5-methoxyphenyl]but-1-yn-1-yl]pyrimidine-2,4-diamine (pH and temperature not specified in the publication); [Candida] glabrata [Paulsen 2013]
- 0.011 mM for 6-methyl-5-[3-methyl-3-(3,4,5-trimethoxyphenyl)but-1-yn-1-yl]pyrimidine-2,4-diamine (pH and temperature not specified in the publication); [Candida] glabrata [Paulsen 2013]
- 0.0112 mM for N7-methyl-N7-(1-phenylethyl)pyrimido[4,5-d]pyrimidine-2,4,7-triamine (pH 7.0, 37°C); Escherichia coli [Banjanac 2009]
- 0.012 mM for 2,4-diamino-5-methyl-6-(2-naphthylthio)furo[2,3-d]pyrimidine (37°C, pH not specified in the publication); Pneumocystis carinii [Gangjee 2010]
- 0.012 mM for 2,4-diamino-5-methyl-6-(2-naphthylthio)furo[2,3-d]pyrimidine (37°C, pH not specified in the publication, value above); Rattus norvegicus, Toxoplasma gondii [Gangjee 2010]
- 0.012 mM for 5-[3-methoxy-3-(3,4,5-trimethoxyphenyl)prop-1-yn-1-yl]-6-methylpyrimidine-2,4-diamine (pH 7.0, 25°C, mutant F98Y); Staphylococcus aureus [Frey 2009]
- 0.012 mM for N-[4-[(2,4-diamino-5-methyl-furo[2,3-d]pyrimidin-6-yl)-thio]-benzoyl]-L-glutamic acid (37°C, pH not specified in the publication); Toxoplasma gondii [Gangjee 2010]
- 0.0122 mM for 5-[(Z/E)-2-(2'-methoxyphenyl)pent-1-en-1-yl]furo[2,3-d]-pyrimidine-2,4-diamine (pH 7.4, 37°C); Homo sapiens [Gangjee 2009a]
- 0.0124 mM for N7-[3-(2-methyl-4H-imidazol-4-yl)propyl]-N7-(1-(naphthalen-1-yl)ethyl)pyrimido[4,5-d]pyrimidine-2,4,7-triamine (pH 7.0, 37°C); Homo sapiens [Banjanac 2009]
- 0.0125 mM for N7-(cyclopropylmethyl)-N7-[1-(4-methylnaphthalen-1-yl)ethyl]pyrimido[4,5-d]pyrimidine-2,4,7-triamine (pH 7.0, 37°C); Homo sapiens [Banjanac 2009]
- 0.0125 mM for N7-[1-(4-chloronaphthalen-1-yl)ethyl]-N7-(cyclopropylmethyl)pyrimido[4,5-d]pyrimidine-2,4,7-triamine (pH 7.0, 37°C); Homo sapiens [Banjanac 2009]
- 0.0125 mM for N7-[2-(4-fluorophenyl)ethyl]-N7-(1-(naphthalen-1-yl)ethyl)pyrimido[4,5-d]pyrimidine-2,4,7-triamine (pH 7.0, 37°C); Homo sapiens [Banjanac 2009]
- 0.0125 mM for pyrimethamine (pH 6.0, 28°C, recombinant enzyme); Leishmania braziliensis [Osorio 2013]
- 0.013 mM for 2-[(5,7-diaminopyrimido[4,5-d]pyrimidin-2-yl)(1-[tricyclo[4.4.0.02,5]deca-1(10),2(5),6,8-tetraen-8-yl]ethyl)amino]ethanol (pH 7.0, 37°C); Homo sapiens [Banjanac 2009]
- 0.013 mM for N7-benzyl-N7-(1-(naphthalen-1-yl)ethyl)pyrimido[4,5-d]pyrimidine-2,4,7-triamine (pH 7.0, 37°C); Homo sapiens [Banjanac 2009]
- 0.0136 mM for N-(5,7-diaminopyrimido[4,5-d]pyrimidin-2-yl)-N-[1-(2-ethoxynaphthalen-1-yl)ethyl]-b-alanine (pH 7.0, 37°C); Homo sapiens [Banjanac 2009]
- 0.014 mM for 3-[(3-(3-[(2,4-diaminopyrimidin-5-yl)methyl]-4-methoxyphenyl)prop-2-yn-1-yl)oxy]benzoic acid (pH 7.0); Homo sapiens [Schormann 2008]
- 0.014 mM for 6-([(4-aminophenyl)amino]methyl)pteridine-2,4-diamine (pH 7.0, 37°C); Homo sapiens [Banjanac 2009]
- 0.014 mM for 6-([(4-ethoxyphenyl)amino]methyl)pteridine-2,4-diamine (pH 7.0, 37°C); Escherichia coli [Banjanac 2009]
- 0.0141 mM for 2-[(5,7-diaminopyrimido[4,5-d]pyrimidin-2-yl)(methyl)amino]-2-[tricyclo[4.4.0.02,5]deca-1(10),2(5),6,8-tetraen-7-yl]ethanol (pH 7.0, 37°C); Homo sapiens [Banjanac 2009]
- 0.0144 mM for 2,4-diamino-5-methyl-6-(2',6'-dichlorophenylsulfanyl)-furo[2,3-d]pyrimidine (37°C, pH not specified in the publication); Rattus norvegicus [Gangjee 2010]
- 0.0145 mM for (Z)-5-[2-(2-methoxyphenyl)prop-1-en-1-yl]furo[2,3-d]pyrimidine-2,4-diamine (pH 7.4, 37°C); Mus musculus [Gangjee 2009a]
- 0.015 mM for N7-(1-(naphthalen-1-yl)ethyl)-N7-propylpyrimido[4,5-d]pyrimidine-2,4,7-triamine (pH 7.0, 37°C); Homo sapiens [Banjanac 2009]
- 0.015 mM for N7-(prop-2-en-1-yl)-N7-(1-(naphthalen-1-yl)ethyl)pyrimido[4,5-d]pyrimidine-2,4,7-triamine (pH 7.0, 37°C); Homo sapiens [Banjanac 2009]
- 0.015 mM for N7-cyclopropyl-N7-(1-(naphthalen-2-yl)ethyl)pyrimido[4,5-d]pyrimidine-2,4,7-triamine (pH 7.0, 37°C); Homo sapiens [Banjanac 2009]
- 0.016 mM for 2,4-diamino-5-methyl-6-(2'-isopropyl-6'-methylphenylsulfanyl)-furo[2,3-d]pyrimidine (37°C, pH not specified in the publication); Toxoplasma gondii [Gangjee 2010]
- 0.016 mM for 2,4-diamino-5-methyl-6-(3',4'-dimethoxyphenylsulfanyl)-furo[2,3-d]pyrimidine (37°C, pH not specified in the publication); Mycobacterium avium [Gangjee 2010]
- 0.016 mM for 6-([(4-ethoxyphenyl)amino]methyl)pteridine-2,4-diamine (pH 7.0, 37°C); Homo sapiens [Banjanac 2009]
- 0.016 mM for 6-ethyl-5-[3-[3-(isoquinolin-5-yl)-5-methoxyphenyl]prop-1-yn-1-yl]pyrimidine-2,4-diamine (pH and temperature not specified in the publication); [Candida] glabrata [Paulsen 2013]
- 0.016 mM for N7-methyl-N7-(1-[tricyclo[4.4.0.02,5]deca-1(10),2(5),6,8-tetraen-7-yl]ethyl)pyrimido[4,5-d]pyrimidine-2,4,7-triamine (pH 7.0, 37°C); Homo sapiens [Banjanac 2009]
- 0.016 mM for pyrimethamine (pH 6, 25°C); Brugia malayi [Tobias 2018]
- 0.0164 mM for (Z)-5-[2-(2-methoxyphenyl)prop-1-en-1-yl]furo[2,3-d]pyrimidine-2,4-diamine (pH 7.4, 37°C); Homo sapiens [Gangjee 2009a]
- 0.0165 mM for 6-amino-3-pentadecylphenyl beta-D-glucoside (pH 7.1, 25°C); Bacillus anthracis [Bennett 2009]
- 0.0165 mM for trimethoprim (IC50: 0.0165 mM); Mycobacterium tuberculosis [White 2004]
- 0.017 mM for 6-ethyl-5-[3-[3-(isoquinolin-5-yl)-5-methoxyphenyl]but-1-yn-1-yl]pyrimidine-2,4-diamine (pH and temperature not specified in the publication); Candida albicans [Paulsen 2013]
- 0.017 mM for N7-ethyl-N7-(1-[tricyclo[4.4.0.02,5]deca-1(10),2(5),6,8-tetraen-7-yl]ethyl)pyrimido[4,5-d]pyrimidine-2,4,7-triamine (pH 7.0, 37°C); Homo sapiens [Banjanac 2009]
- 0.0176 mM for 5-(4-chlorophenyl)-1,3,5-triazaspiro[5.5]undeca-1,3-diene-2,4-diamine (pH 3.7, 22°C, recombinant enzyme); Trypanosoma brucei brucei [Tassone 2021]
- 0.018 mM for 5-[3-[3-(2,3-dihydro-1,4-benzodioxin-6-yl)-5-methoxyphenyl]but-1-yn-1-yl]-6-ethylpyrimidine-2,4-diamine (pH and temperature not specified in the publication); [Candida] glabrata [Paulsen 2013]
- 0.018 mM for 5-ethyl-6-(phenylsulfanyl)-7H-pyrrolo[2,3-d]pyrimidine-2,4-diamine (pH and temperature not specified in the publication); Homo sapiens [Garro Martinez 2017]
- 0.018 mM for raltitrexed (pH 6, 25°C); Wuchereria bancrofti [Tobias 2018]
- 0.01845 mM for 1-[3-chloro-4-(5-phenylpentyl)phenyl]-6,6-dimethyl-1,6-dihydro-1,3,5-triazine-2,4-diamine (pH 7.3, 22°C); Escherichia coli [Srinivasan 2015a]
- 0.0189 mM for N-[6-amino-5-(4-methoxyphenyl)-4,4-dimethyl-4,5-dihydrotriazin-2-yl]acetamide (pH 3.7, 22°C, recombinant enzyme); Trypanosoma brucei brucei [Tassone 2021]
- 0.019 mM for 1-(3-([(2,4-diaminopteridin-6-yl)methyl]amino)phenyl)ethanol (pH 7.0, 37°C); Escherichia coli [Banjanac 2009]
- 0.019 mM for 2,4-diamino-5-methyl-6-(2',6'-dimethylphenylsulfanyl)-furo[2,3-d]pyrimidine (37°C, pH not specified in the publication); Toxoplasma gondii [Gangjee 2010]
- 0.019 mM for 3-((3-[(2,4-diaminopyrimidin-5-yl)methyl]-4-methoxyphenoxy)methyl)benzoic acid (pH 7.0); Homo sapiens [Schormann 2008]
- 0.019 mM for 5-[3-[3-(2,3-dihydro-1,4-benzodioxin-6-yl)-5-methoxyphenyl]prop-1-yn-1-yl]-6-ethylpyrimidine-2,4-diamine (pH and temperature not specified in the publication); [Candida] glabrata [Paulsen 2013]
- 0.0191 mM for 4-((5,7-diaminopyrimido[4,5-d]pyrimidin-2-yl)(1-(naphthalen-1-yl)ethyl)amino)butanoic acid (pH 7.0, 37°C); Homo sapiens [Banjanac 2009]
- 0.02 mM for 2,4-diamino-5-methyl-6-(2',6'-dimethylphenylsulfanyl)-furo[2,3-d]pyrimidine (37°C, pH not specified in the publication); Pneumocystis carinii [Gangjee 2010]
- 0.02 mM for 2,4-diamino-5-methyl-6-(2'-methoxyphenylsulfanyl)-furo[2,3-d]pyrimidine (37°C, pH not specified in the publication); Pneumocystis carinii [Gangjee 2010]
- 0.02 mM for 4-((2,4-diaminopteridin-6-yl)methylamino)-N-(4-sulfamoylphenethyl)benzamide (30°C, pH not specified in the publication); Lacticaseibacillus casei [Marques 2010]
- 0.02 mM for 5-[3-[3-methoxy-5-(morpholin-4-yl)phenyl]but-1-yn-1-yl]-6-methylpyrimidine-2,4-diamine (pH and temperature not specified in the publication); [Candida] glabrata [Paulsen 2013]
- 0.02 mM for trimethoprim (pH 7, temperature not specified in the publication); Leishmania major [Bibi 2021]
- 0.02019 mM for 3-(4,6-diamino-2,2-dimethyl-1,3,5-triazin-1(2H)-yl)benzonitrile (pH 7.3, 22°C); Escherichia coli [Srinivasan 2015a]
- 0.0205 mM for N-[4-[(2,4-diamino-5-methyl-furo[2,3-d]pyrimidin-6-yl)-thio]-benzoyl]-L-glutamic acid (37°C, pH not specified in the publication); Rattus norvegicus [Gangjee 2010]
- 0.0208 mM for 2-amino-8-(1,3-benzodioxol-5-yl)-9-phenyl-1,9-dihydro-6H-purin-6-one (pH and temperature not specified in the publication); Homo sapiens [Garro Martinez 2017]
- 0.02091 mM for 1-(4-chlorophenyl)-6,6-dimethyl-1,6-dihydro-1,3,5-triazine-2,4-diamine (pH 7.3, 22°C); Escherichia coli [Srinivasan 2015a]
- 0.021 mM for 5-[3-[3-methoxy-5-(morpholin-4-yl)phenyl]but-1-yn-1-yl]-6-methylpyrimidine-2,4-diamine (pH and temperature not specified in the publication); Candida albicans [Paulsen 2013]
- 0.021 mM for 6-([tricyclo[4.4.0.02,5]deca-1(10),2(5),6,8-tetraen-8-ylamino]methyl)pteridine-2,4-diamine (pH 7.0, 37°C); Homo sapiens [Banjanac 2009]
- 0.021 mM for [(5,7-diaminopyrimido[4,5-d]pyrimidin-2-yl)(1-[tricyclo[4.4.0.02,5]deca-1(10),2(5),6,8-tetraen-8-yl]ethyl)amino]acetic acid (pH 7.0, 37°C); Escherichia coli [Banjanac 2009]
- 0.0214 mM for N7-ethyl-N7-(4-methylbenzyl)pyrimido[4,5-d]pyrimidine-2,4,7-triamine (pH 7.0, 37°C); Escherichia coli [Banjanac 2009]
- 0.022 mM for 2-amino-5-[(2,5-dimethoxyphenyl)sulfanyl]-6-methylthieno[2,3-d]pyrimidin-4(3H)-one; Homo sapiens [Gangjee 2008c]
- 0.022 mM for 5-((naphthalen-1-ylamino)methyl)pyrimidine-2,4-diamine (37°C, pH not specified in the publication); Toxoplasma gondii [Bag 2010]
- 0.022 mM for 5-[3-(5-methoxy-4'-methylbiphenyl-3-yl)but-1-yn-1-yl]-6-methylpyrimidine-2,4-diamine (pH and temperature not specified in the publication); Candida albicans [Paulsen 2013]
- 0.022 mM for 6-ethyl-5-[3-[3-methoxy-5-(morpholin-4-yl)phenyl]but-1-yn-1-yl]pyrimidine-2,4-diamine (pH and temperature not specified in the publication); [Candida] glabrata [Paulsen 2013]
- 0.022 mM for N-(5,7-diaminopyrimido[4,5-d]pyrimidin-2-yl)-N-(1-[tricyclo[4.4.0.02,5]deca-1(10),2(5),6,8-tetraen-7-yl]ethyl)-beta-alanine (pH 7.0, 37°C); Homo sapiens [Banjanac 2009]
- 0.023 mM for 2,4-diamino-5-methyl-6-(2'-isopropyl-6'-methylphenylsulfanyl)-furo[2,3-d]pyrimidine (37°C, pH not specified in the publication); Mycobacterium avium [Gangjee 2010]
- 0.023 mM for 2,4-diamino-5-methyl-6-(2'-methoxyphenylsulfanyl)-furo[2,3-d]pyrimidine (37°C, pH not specified in the publication); Mycobacterium avium [Gangjee 2010]
- 0.023 mM for 5-((benzo[d]oxazol-2-ylthio)methyl)pyrimidine-2,4-diamine (37°C, pH not specified in the publication); Mycobacterium avium [Bag 2010]
- 0.023 mM for 5-[3-[3-(2,3-dihydro-1,4-benzodioxin-6-yl)-5-methoxyphenyl]but-1-yn-1-yl]-6-ethylpyrimidine-2,4-diamine (pH and temperature not specified in the publication); Candida albicans [Paulsen 2013]
- 0.023 mM for 6-ethyl-5-[3-[3-methoxy-5-(morpholin-4-yl)phenyl]but-1-yn-1-yl]pyrimidine-2,4-diamine (pH and temperature not specified in the publication); Candida albicans [Paulsen 2013]
- 0.024 mM for 2,4-diamino-5-methyl-6-(2',5'-dimethoxyphenylsulfanyl)-furo[2,3-d]pyrimidine (37°C, pH not specified in the publication); Pneumocystis carinii [Gangjee 2010]
- 0.024 mM for 2,4-diamino-5-methyl-6-(2'-isopropyl-6'-methylphenylsulfanyl)-furo[2,3-d]pyrimidine (37°C, pH not specified in the publication); Rattus norvegicus [Gangjee 2010]
- 0.025 mM for 2,4-diamino-5-methyl-6-(2',6'-dichlorophenylsulfanyl)-furo[2,3-d]pyrimidine (37°C, pH not specified in the publication); Toxoplasma gondii [Gangjee 2010]
- 0.025 mM for 2,4-diamino-5-methyl-6-(3'-methoxyphenylsulfanyl)-furo[2,3-d]pyrimidine (37°C, pH not specified in the publication); Pneumocystis carinii [Gangjee 2010]
- 0.025 mM for 2,4-diamino-5-methyl-6-(4'-methoxyphenylsulfanyl)-furo[2,3-d]pyrimidine (37°C, pH not specified in the publication); Mycobacterium avium [Gangjee 2010]
- 0.0259 mM for 5-[(R/S)-2-(2'-methoxyphenyl)pentyl]furo[2,3-d]pyrimidine-2,4-diamine (pH 7.4, 37°C); Homo sapiens [Gangjee 2009a]
- 0.026 mM for 5-((5H-dibenzo[b,f]azepin-5-yl)methyl)pyrimidine-2,4-diamine (37°C, pH not specified in the publication); Pneumocystis carinii [Bag 2010]
- 0.0278 mM for N7-[1-(2-ethylnaphthalen-1-yl)ethyl]-N7-methylpyrimido[4,5-d]pyrimidine-2,4,7-triamine (pH 7.0, 37°C); Homo sapiens [Banjanac 2009]
- 0.0279 mM for 2-amino-8-(4-methylphenyl)-9-phenyl-9H-purin-6-ol (pH and temperature not specified in the publication); Homo sapiens [Garro Martinez 2017]
- 0.028 mM for 2,4-diamino-5-methyl-6-(3'-methoxyphenylsulfanyl)-furo[2,3-d]pyrimidine (37°C, pH not specified in the publication); Mycobacterium avium [Gangjee 2010]
- 0.028 mM for 2-amino-5-[(2,5-dimethoxyphenyl)sulfanyl]-6-methylthieno[2,3-d]pyrimidin-4(3H)-one; Escherichia coli [Gangjee 2008c]
- 0.028 mM for 2-amino-5-[(4-chlorophenyl)sulfanyl]-6-methylthieno[2,3-d]pyrimidin-4(3H)-one; Escherichia coli [Gangjee 2008c]
- 0.0294 mM for N7-(2-propoxyethyl)-N7-(1-(naphthalen-1-yl)ethyl)pyrimido[4,5-d]pyrimidine-2,4,7-triamine (pH 7.0, 37°C); Homo sapiens [Banjanac 2009]
- 0.031 mM for 2,4-diamino-5-methyl-6-(2',3',5',6'-tetrafluoro-4'-trifluoromethylphenylsulfanyl)-furo[2,3-d]pyrimidine (37°C, pH not specified in the publication); Mycobacterium avium, Pneumocystis carinii [Gangjee 2010]
- 0.0312 mM for 5-[(Z/E)-2-(2'-methoxyphenyl)hex-1-en-1-yl]furo[2,3-d]-pyrimidine-2,4-diamine (pH 7.4, 37°C); Mus musculus [Gangjee 2009a]
- 0.032 mM for 2-amino-5-[(4-fluorophenyl)sulfanyl]-6-methylthieno[2,3-d]pyrimidin-4(3H)-one; Escherichia coli [Gangjee 2008c]
- 0.032 mM for 6-[(2,6-dimethylphenyl)sulfanyl]-5-ethyl-7H-pyrrolo[2,3-d]pyrimidine-2,4-diamine (pH and temperature not specified in the publication); Homo sapiens [Garro Martinez 2017]
- 0.032 mM for N7-(3-ethoxypropyl)-N7-(1-(naphthalen-1-yl)ethyl)pyrimido[4,5-d]pyrimidine-2,4,7-triamine (pH 7.0, 37°C); Homo sapiens [Banjanac 2009]
- 0.032 mM for trimethoprim (pH 6.0, 25°C recombinant His-tagged enzyme); Brugia malayi [Perez-Abraham 2016]
- 0.03227 mM for 6,6-dimethyl-1-(4-methylphenyl)-1,6-dihydro-1,3,5-triazine-2,4-diamine (pH 7.3, 22°C); Escherichia coli [Srinivasan 2015a]
- 0.033 mM for 6-methyl-5-[3-methyl-3-(3,4,5-trimethoxyphenyl)but-1-yn-1-yl]pyrimidine-2,4-diamine (pH and temperature not specified in the publication); Candida albicans [Paulsen 2013]
- 0.033 mM for N7-ethyl-N7-(1-[tricyclo[4.4.0.02,5]deca-1(10),2(5),6,8-tetraen-8-yl]ethyl)pyrimido[4,5-d]pyrimidine-2,4,7-triamine (pH 7.0, 37°C); Homo sapiens [Banjanac 2009]
- 0.0332 mM for 1-(4-methoxyphenyl)-6,6-dimethyl-1,6-dihydro-1,3,5-triazine-2,4-diamine (pH 3.7, 22°C, recombinant enzyme); Trypanosoma brucei brucei [Tassone 2021]
- 0.0333 mM for 5-[(Z/E)-2-(2'-methoxyphenyl)hex-1-en-1-yl]furo[2,3-d]-pyrimidine-2,4-diamine (pH 7.4, 37°C); Homo sapiens [Gangjee 2009a]
- 0.034 mM for N7-[3-(2-methylpropoxy)propyl]-N7-(1-(naphthalen-1-yl)ethyl)pyrimido[4,5-d]pyrimidine-2,4,7-triamine (pH 7.0, 37°C); Homo sapiens [Banjanac 2009]
- 0.0347 mM for 2,4-diamino-5-methyl-6-(4'-methoxyphenylsulfanyl)-furo[2,3-d]pyrimidine (37°C, pH not specified in the publication); Pneumocystis carinii [Gangjee 2010]
- 0.035 mM for 2-amino-4-oxo-6-methyl-5-phenylsulfanylthieno[2,3-d]pyrimidine; Escherichia coli [Gangjee 2008c]
- 0.035 mM for 2-amino-6-methyl-5-(pyridin-4-ylsulfanyl)thieno[2,3-d]pyrimidin-4(3H)-one; Escherichia coli [Gangjee 2008c]
- 0.035 mM for 5-((benzo[d]oxazol-2-ylthio)methyl)pyrimidine-2,4-diamine (37°C, pH not specified in the publication); Pneumocystis carinii [Bag 2010]
- 0.0354 mM for 5-[(R/S)-2-(2'-methoxyphenyl)-4-methylpentyl]furo[2,3-d]pyrimidine-2,4-diamine (pH 7.4, 37°C); Mus musculus [Gangjee 2009a]
- 0.0357 mM for N7-benzyl-N7-methylpyrimido[4,5-d]pyrimidine-2,4,7-triamine (pH 7.0, 37°C); Escherichia coli [Banjanac 2009]
- 0.036 mM for 2,4-diamino-5-methyl-6-(2'-isopropyl-6'-methylphenylsulfanyl)-furo[2,3-d]pyrimidine (37°C, pH not specified in the publication); Pneumocystis carinii [Gangjee 2010]
- 0.036 mM for 2,4-diamino-5-methyl-6-(3',4'-dimethoxyphenylsulfanyl)-furo[2,3-d]pyrimidine (37°C, pH not specified in the publication); Pneumocystis carinii [Gangjee 2010]
- 0.038 mM for 2,4-diamino-5-methyl-6-(2',5'-dimethoxyphenylsulfanyl)-furo[2,3-d]pyrimidine (37°C, pH not specified in the publication); Toxoplasma gondii [Gangjee 2010]
- 0.038 mM for 5-((methyl(naphthalen-1-yl)amino)methyl)pyrimidine-2,4-diamine (37°C, pH not specified in the publication); Pneumocystis carinii [Bag 2010]
- 0.039 mM for 2,4-diamino-5-methyl-6-(2',3',5',6'-tetrafluoro-4'-trifluoromethylphenylsulfanyl)-furo[2,3-d]pyrimidine (37°C, pH not specified in the publication); Rattus norvegicus [Gangjee 2010]
- 0.042 mM for 2,4-diamino-5-methyl-6-(2',5'-dimethoxyphenylsulfanyl)-furo[2,3-d]pyrimidine (37°C, pH not specified in the publication); Rattus norvegicus [Gangjee 2010]
- 0.0421 mM for 5-[(R/S)-2-(2'-methoxyphenyl)-3-methylpentyl]furo[2,3-d]pyrimidine-2,4-diamine (pH 7.4, 37°C); Homo sapiens [Gangjee 2009a]
- 0.0438 mM for 2-amino-9-phenyl-8-[4-(propan-2-yl)phenyl]-9H-purin-6-ol (pH and temperature not specified in the publication); Homo sapiens [Garro Martinez 2017]
- 0.044 mM for 2,4-diamino-5-methyl-6-(2'-methoxyphenylsulfanyl)-furo[2,3-d]pyrimidine (37°C, pH not specified in the publication); Toxoplasma gondii [Gangjee 2010]
- 0.044 mM for 5-((4-methoxyphenylamino)methyl)pyrimidine-2,4-diamine (37°C, pH not specified in the publication); Rattus norvegicus, Mycobacterium avium, Toxoplasma gondii [Bag 2010]
- 0.0445 mM for 5-[(R/S)-2-(2'-methoxyphenyl)-3-methylpentyl]furo[2,3-d]pyrimidine-2,4-diamine (pH 7.4, 37°C); Mus musculus [Gangjee 2009a]
- 0.045 mM for 2,4-diamino-5-methyl-6-(3'-methoxyphenylsulfanyl)-furo[2,3-d]pyrimidine (37°C, pH not specified in the publication); Toxoplasma gondii [Gangjee 2010]
- 0.048 mM for 6-([tricyclo[4.4.0.02,5]deca-1(10),2(5),6,8-tetraen-8-ylamino]methyl)pteridine-2,4-diamine (pH 7.0, 37°C); Escherichia coli [Banjanac 2009]
- 0.0494 mM for 2-amino-9-phenyl-8-(3,4,5-trimethoxyphenyl)-9H-purin-6-ol (pH and temperature not specified in the publication); Homo sapiens [Garro Martinez 2017]
- 0.05 mM for trimethoprim (25°C, recombinant detagged enzyme); Babesia gibsoni [Aboge 2008]
- 0.051 mM for 2,4-diamino-5-methyl-6-(3',4'-dimethoxyphenylsulfanyl)-furo[2,3-d]pyrimidine (37°C, pH not specified in the publication); Toxoplasma gondii [Gangjee 2010]
- 0.051 mM for 2,4-diamino-5-methyl-6-(3'-methoxyphenylsulfanyl)-furo[2,3-d]pyrimidine (37°C, pH not specified in the publication); Rattus norvegicus [Gangjee 2010]
- 0.0519 mM for 5-[(Z/E)-2-(2'-methoxyphenyl)-4-methylpent-1-en-1-yl]-furo[2,3-d]pyrimidine-2,4-diamine (pH 7.4, 37°C); Mus musculus [Gangjee 2009a]
- 0.0529 mM for 2-[(E)-([2-amino-4-methoxy-6-(phenylamino)pyrimidin-5-yl]imino)methyl]phenol (pH and temperature not specified in the publication); Homo sapiens [Garro Martinez 2017]
- 0.0545 mM for 2-amino-6-(4-bromophenyl)-7-phenyl-7H-pyrrolo[2,3-d]pyrimidin-4-ol (pH and temperature not specified in the publication); Homo sapiens [Garro Martinez 2017]
- 0.055 mM for 2,4-diamino-5-methyl-6-(2'-methoxyphenylsulfanyl)-furo[2,3-d]pyrimidine (37°C, pH not specified in the publication); Rattus norvegicus [Gangjee 2010]
- 0.055 mM for pyrimethamine (25°C, recombinant detagged enzyme); Babesia gibsoni [Aboge 2008]
- 0.056 mM for 2,4-diamino-5-methyl-6-(2',6'-dichlorophenylsulfanyl)-furo[2,3-d]pyrimidine (37°C, pH not specified in the publication); Mycobacterium avium [Gangjee 2010]
- 0.058 mM for 2-amino-6-methyl-5-(2-naphthylsulfanyl)thieno[2,3-d]pyrimidin-4(3H)-one; Escherichia coli [Gangjee 2008c]
- 0.059 mM for [(5,7-diaminopyrimido[4,5-d]pyrimidin-2-yl)(1-[tricyclo[4.4.0.02,5]deca-1(10),2(5),6,8-tetraen-8-yl]ethyl)amino]acetic acid (pH 7.0, 37°C); Homo sapiens [Banjanac 2009]
- 0.06 mM for 2,4-diamino-5-methyl-6-(2',6'-dichlorophenylsulfanyl)-furo[2,3-d]pyrimidine (37°C, pH not specified in the publication); Pneumocystis carinii [Gangjee 2010]
- 0.06 mM for 6-ethyl-5-[3-[3-methoxy-5-(pyridin-4-yl)phenyl]but-1-yn-1-yl]pyrimidine-2,4-diamine (pH and temperature not specified in the publication); Candida albicans [Paulsen 2013]
- 0.061 mM for 2,4-diamino-5-methyl-6-(2',5'-dimethoxyphenylsulfanyl)-furo[2,3-d]pyrimidine (37°C, pH not specified in the publication); Mycobacterium avium [Gangjee 2010]
- 0.061 mM for 2,4-diamino-5-methyl-6-(4'-methoxyphenylsulfanyl)-furo[2,3-d]pyrimidine (37°C, pH not specified in the publication); Rattus norvegicus [Gangjee 2010]
- 0.061 mM for 5-[3-[3-methoxy-5-(pyridin-4-yl)phenyl]but-1-yn-1-yl]-6-methylpyrimidine-2,4-diamine (pH and temperature not specified in the publication); Candida albicans [Paulsen 2013]
- 0.0627 mM for 5-[(R/S)-2-(2'-methoxyphenyl)-4-methylpentyl]furo[2,3-d]pyrimidine-2,4-diamine (pH 7.4, 37°C); Homo sapiens [Gangjee 2009a]
- 0.06283 mM for 4-[3-(4,6-diamino-2,2-dimethyl-1,3,5-triazin-1(2H)-yl)benzamido]benzene-1-sulfonyl fluoride (pH 7.3, 22°C); Escherichia coli [Srinivasan 2015a]
- 0.0631 mM for 6-methoxy-N~4~-phenyl-5-[(E)-[(pyridin-4-yl)methylidene]amino]pyrimidine-2,4-diamine (pH and temperature not specified in the publication); Homo sapiens [Garro Martinez 2017]
- 0.0645 mM for 6-methoxy-N~4~-phenyl-5-[(E)-[[4-(trifluoromethyl)phenyl]methylidene]amino]pyrimidine-2,4-diamine (pH and temperature not specified in the publication); Homo sapiens [Garro Martinez 2017]
- 0.065 mM for trimethoprim (pH 6, 25°C); Brugia malayi [Tobias 2018]
- 0.066 mM for 2,4-diamino-5-methyl-6-(3',4'-dimethoxyphenylsulfanyl)-furo[2,3-d]pyrimidine (37°C, pH not specified in the publication); Rattus norvegicus [Gangjee 2010]
- 0.066 mM for 6-methoxy-5-[(E)-[(4-methylphenyl)methylidene]amino]-N~4~-phenylpyrimidine-2,4-diamine (pH and temperature not specified in the publication); Homo sapiens [Garro Martinez 2017]
- 0.068 mM for 5-[(E)-benzylideneamino]-6-methoxy-N4-phenylpyrimidine-2,4-diamine (pH and temperature not specified in the publication); Homo sapiens [Garro Martinez 2017]
- 0.069 mM for 2,4-diamino-5-methyl-6-(4'-methoxyphenylsulfanyl)-furo[2,3-d]pyrimidine (37°C, pH not specified in the publication); Toxoplasma gondii [Gangjee 2010]
- 0.071 mM for 6-ethyl-5-[3-[3-(isoquinolin-5-yl)-5-methoxyphenyl]prop-1-yn-1-yl]pyrimidine-2,4-diamine (pH and temperature not specified in the publication); Candida albicans [Paulsen 2013]
- 0.071 mM for trimethoprim (pH 7.0, 25°C); Bacillus anthracis [Beierlein 2008]
- 0.074 mM for 2-(3-(2-(hydroxyimino)-2-(pyridine-4-yl)-6,7-dimethylquinoxalin-2-yl)-1-(pyridine-4-yl)ethanone) oxime (pH 7.1, 25°C); Bacillus anthracis [Bennett 2009]
- 0.076 mM for 2-[(5,7-diaminopyrimido[4,5-d]pyrimidin-2-yl)(methyl)amino]-2-[tricyclo[4.4.0.02,5]deca-1(10),2(5),6,8-tetraen-7-yl]ethanol (pH 7.0, 37°C); Escherichia coli [Banjanac 2009]
- 0.0771 mM for 2-amino-8-(2-hydroxyphenyl)-9-phenyl-9H-purin-6-ol (pH and temperature not specified in the publication); Homo sapiens [Garro Martinez 2017]
- 0.078 mM for 5-[3-[3-(2,3-dihydro-1,4-benzodioxin-6-yl)-5-methoxyphenyl]prop-1-yn-1-yl]-6-ethylpyrimidine-2,4-diamine (pH and temperature not specified in the publication); Candida albicans [Paulsen 2013]
- 0.079 mM for 5-((naphthalen-1-ylamino)methyl)pyrimidine-2,4-diamine (37°C, pH not specified in the publication); Mycobacterium avium [Bag 2010]
- 0.081 mM for 2,4-diamino-5-methyl-6-(2',3',5',6'-tetrafluoro-4'-trifluoromethylphenylsulfanyl)-furo[2,3-d]pyrimidine (37°C, pH not specified in the publication); Toxoplasma gondii [Gangjee 2010]
- 0.082 mM for N7-benzyl-N7-methylpyrimido[4,5-d]pyrimidine-2,4,7-triamine (pH 7.0, 37°C); Homo sapiens [Banjanac 2009]
- 0.0825 mM for trimethoprim (IC50: 0.0825 mM); Homo sapiens [White 2004]
- 0.083 mM for 2,4-diamino-5-methyl-6-(1-naphthylthio)furo[2,3-d]pyrimidine (37°C, pH not specified in the publication, value above); Rattus norvegicus, Toxoplasma gondii [Gangjee 2010]
- 0.083 mM for trimethoprim (pH 6, 25°C); Wuchereria bancrofti [Tobias 2018]
- 0.0865 mM for 5-[(Z/E)-2-(2'-methoxyphenyl)-4-methylpent-1-en-1-yl]-furo[2,3-d]pyrimidine-2,4-diamine (pH 7.4, 37°C); Homo sapiens [Gangjee 2009a]
- 0.089 mM for 4-(4,6-diamino-2,2-dimethyl-1,3,5-triazin-1(2H)-yl)phenol (pH 3.7, 22°C, recombinant enzyme); Trypanosoma brucei brucei [Tassone 2021]
- 0.089 mM for 6-ethyl-5-[3-[3-methoxy-5-(pyridin-4-yl)phenyl]but-1-yn-1-yl]pyrimidine-2,4-diamine (pH and temperature not specified in the publication); [Candida] glabrata [Paulsen 2013]
- 0.0891 mM for 1-(4-ethoxyphenyl)-6,6-dimethyl-1,6-dihydro-1,3,5-triazine-2,4-diamine (pH 7.3, 22°C); Escherichia coli [Srinivasan 2015a]
- 0.09 mM for (4-(1-[(5,7-diaminopyrimido[4,5-d]pyrimidin-2-yl)(methyl)amino]ethyl)phenyl)methanol (pH 7.0, 37°C); Homo sapiens [Banjanac 2009]
- 0.0939 mM for 5-[(R/S)-2-(2'-methoxyphenyl)hexyl]furo[2,3-d]pyrimidine-2,4-diamine (pH 7.4, 37°C); Homo sapiens [Gangjee 2009a]
- 0.097 mM for 5-[3-[3-methoxy-5-(pyridin-4-yl)phenyl]but-1-yn-1-yl]-6-methylpyrimidine-2,4-diamine (pH and temperature not specified in the publication); [Candida] glabrata [Paulsen 2013]
- 0.1 mM for 1-(3-([(2,4-diaminopteridin-6-yl)methyl]amino)phenyl)ethanol (pH 7.0, 37°C); Homo sapiens [Banjanac 2009]
- 0.1 mM for 5-[3-(2,5-dimethoxyphenyl)prop-1-yn-1-yl]-6-ethylpyrimidine-2,4-diamine (pH and temperature not specified in the publication); Candida albicans [Paulsen 2013]
- 0.1 mM for 6-([(4-aminophenyl)amino]methyl)pteridine-2,4-diamine (pH 7.0, 37°C); Escherichia coli [Banjanac 2009]
- 0.1 mM for 6-[(tricyclo[4.3.0.07,9]nona-1,3,5-trien-3-ylamino)methyl]pteridine-2,4-diamine (pH 7.0, 37°C); Escherichia coli [Banjanac 2009]
- 0.1 mM for N7-(2-aminoethyl)-N7-(1-(naphthalen-1-yl)ethyl)pyrimido[4,5-d]pyrimidine-2,4,7-triamine (pH 7.0, 37°C); Homo sapiens [Banjanac 2009]
- 0.109 mM for pyrimethamine (pH 6.0, 25°C recombinant His-tagged enzyme); Brugia malayi [Perez-Abraham 2016]
- 0.112 mM for 6-(2-(5H-dibenzo[b,f]azepin-5-yl)ethoxy)pyrimidine-2,4-diamine (37°C, pH not specified in the publication); Pneumocystis carinii [Bag 2010]
- 0.116 mM for 3-(2,4-diaminophenyl)-1-(3-(4-methylbenzyloxy)phenyl)prop-2-en-1-one (37°C, pH not specified in the publication); Toxoplasma gondii [Bag 2010]
- 0.117 mM for 6-((2-chloro-10H-phenothiazin-10-yl)methyl)-1,3,5-triazine-2,4-diamine (37°C, pH not specified in the publication); Rattus norvegicus, Mycobacterium avium [Bag 2010]
- 0.119 mM for 6-(3,4,5-trimethoxybenzyloxy)pyrimidine-2,4-diamine (37°C, pH not specified in the publication); Rattus norvegicus [Bag 2010]
- 0.12 mM for trimethoprim (pH 7.0, 25°C); Homo sapiens [Beierlein 2008]
- 0.124 mM for (2,4-diaminopyrimidin-5-yl)methyl naphthalene-2-sulfonate (37°C, pH not specified in the publication); Rattus norvegicus, Mycobacterium avium, Toxoplasma gondii [Bag 2010]
- 0.127 mM for 3-(2,4-diaminopyrimidin-5-yl)-1-(4-methoxyphenyl)-prop-2-en-1-one (37°C, pH not specified in the publication); Rattus norvegicus [Bag 2010]
- 0.127 mM for 5-((naphthalen-1-ylamino)methyl)pyrimidine-2,4-diamine (37°C, pH not specified in the publication); Rattus norvegicus [Bag 2010]
- 0.13 mM for 5-((5H-dibenzo[b,f]azepin-5-yl)methyl)pyrimidine-2,4-diamine (37°C, pH not specified in the publication); Rattus norvegicus [Bag 2010]
- 0.138 mM for 6-((10,11-dihydro-5H-dibenzo[b,f]azepin-5-yl)methyl)-1,3,5-triazine-2,4-diamine (37°C, pH not specified in the publication); Mycobacterium avium [Bag 2010]
- 0.139 mM for 6-((10,11-dihydro-5H-dibenzo[b,f]azepin-5-yl)methyl)-1,3,5-triazine-2,4-diamine (37°C, pH not specified in the publication); Rattus norvegicus, Toxoplasma gondii [Bag 2010]
- 0.142 mM for 6-((10H-phenothiazin-10-yl)methyl)-1,3,5-triazine-2,4-diamine (37°C, pH not specified in the publication); Rattus norvegicus, Mycobacterium avium, Toxoplasma gondii [Bag 2010]
- 0.145 mM for 6-(3,4,5-trimethoxybenzyloxy)pyrimidine-2,4-diamine (37°C, pH not specified in the publication); Mycobacterium avium, Toxoplasma gondii [Bag 2010]
- 0.148 mM for 6-(3,4,5-trimethoxybenzyloxy)pyrimidine-2,4-diamine (37°C, pH not specified in the publication); Pneumocystis carinii [Bag 2010]
- 0.15 mM for 5-((naphthalen-1-ylamino)methyl)pyrimidine-2,4-diamine (37°C, pH not specified in the publication); Pneumocystis carinii [Bag 2010]
- 0.151 mM for 3-(2,4-diaminopyrimidin-5-yl)-1-(4-methoxyphenyl)-prop-2-en-1-one (37°C, pH not specified in the publication); Mycobacterium avium, Toxoplasma gondii, Pneumocystis carinii [Bag 2010]
- 0.152 mM for trimethoprim (pH 6.0, 28°C, recombinant enzyme); Leishmania braziliensis [Osorio 2013]
- 0.154 mM for 2,4-diaminoquinazoline (pH 6.0, 25°C recombinant His-tagged enzyme); Brugia malayi [Perez-Abraham 2016]
- 0.16 mM for 5-((benzo[d]oxazol-2-ylthio)methyl)pyrimidine-2,4-diamine (37°C, pH not specified in the publication); Toxoplasma gondii [Bag 2010]
- 0.162 mM for 5-[(R/S)-2-(2'-methoxyphenyl)pentyl]furo[2,3-d]pyrimidine-2,4-diamine (pH 7.4, 37°C); Mus musculus [Gangjee 2009a]
- 0.178 mM for 3-(2,4-diaminophenyl)-1-(3-(4-methylbenzyloxy)phenyl)prop-2-en-1-one (37°C, pH not specified in the publication); Rattus norvegicus [Bag 2010]
- 0.18 mM for 6-(2-(5H-dibenzo[b,f]azepin-5-yl)ethoxy)pyrimidine-2,4-diamine (37°C, pH not specified in the publication); Rattus norvegicus [Bag 2010]

Enzyme: EC 1.5.1.3: dihydrofolate reductase.

References:
[White 2004] White, E.L.; Ross, L.J.; Cunningham, A.; Escuyer, V. Cloning, expression, and characterization of Mycobacterium tuberculosis dihydrofolate reductase (2004), FEMS Microbiol. Lett., 232, 101-105.
[Redecke 2007] Redecke, L.; Brehm, M.A.; Bredehorst, R. Cloning and characterization of dihydrofolate reductase from a facultative alkaliphilic and halotolerant bacillus strain (2007), Extremophiles, 11, 75-83.
[Schormann 2008] Schormann, N.; Senkovich, O.; Walker, K.; Wright, D.L.; Anderson, A.C.; Rosowsky, A.; Ananthan, S.; Shinkre, B.; Velu, S.; Chattopadhyay, D. Structure-based approach to pharmacophore identification, in silico screening, and three-dimensional quantitative structure-activity relationship studies for inhibitors of Trypanosoma cruzi dihydrofolate reductase function (2008), Proteins, 73, 889-901.
[Aboge 2008] Aboge, G.O.; Jia, H.; Terkawi, M.A.; Goo, Y.K.; Nishikawa, Y.; Sunaga, F.; Namikawa, K.; Tsuji, N.; Igarashi, I.; Suzuki, H.; Fujisaki, K.; Xuan, X. Cloning, expression and characterization of Babesia gibsoni dihydrofolate reductase-thymidylate synthase: inhibitory effect of antifolates on its catalytic activity and the parasite proliferation (2008), Antimicrob. Agents Chemother., 52, 4072-4080.
[Gangjee 2008c] Gangjee, A.; Qiu, Y.; Li, W.; Kisliuk, R.L. Potent dual thymidylate synthase and dihydrofolate reductase inhibitors: classical and nonclassical 2-amino-4-oxo-5-arylthio-substituted-6-methylthieno[2,3-d]pyrimidine antifolates (2008), J. Med. Chem., 51, 5789-5797.
[Gangjee 2009a] Gangjee, A.; Li, W.; Lin, L.; Zeng, Y.; Ihnat, M.; Warnke, L.A.; Green, D.W.; Cody, V.; Pace, J.; Queener, S.F. Design, synthesis, and X-ray crystal structures of 2,4-diaminofuro[2,3-d]pyrimidines as multireceptor tyrosine kinase and dihydrofolate reductase inhibitors (2009), Bioorg. Med. Chem., 17, 7324-7336.
[Banjanac 2009] Banjanac, M.; Tatic, I.; Ivezic, Z.; Tomic, S.; Dumic, J. Pyrimido-pyrimidines: A novel class of dihydrofolate reductase inhibitors (2009), Food Technol. Biotechnol., 47, 236-245.
[Beierlein 2008] Beierlein, J.M.; Frey, K.M.; Bolstad, D.B.; Pelphrey, P.M.; Joska, T.M.; Smith, A.E.; Priestley, N.D.; Wright, D.L.; Anderson, A.C. Synthetic and crystallographic studies of a new inhibitor series targeting Bacillus anthracis dihydrofolate reductase (2008), J. Med. Chem., 51, 7532-7540.
[Frey 2009] Frey, K.M.; Liu, J.; Lombardo, M.N.; Bolstad, D.B.; Wright, D.L.; Anderson, A.C. Crystal structures of wild-type and mutant methicillin-resistant Staphylococcus aureus dihydrofolate reductase reveal an alternate conformation of NADPH that may be linked to trimethoprim resistance (2009), J. Mol. Biol., 387, 1298-1308.
[Bennett 2009] Bennett, B.C.; Wan, Q.; Ahmad, M.F.; Langan, P.; Dealwis, C.G. X-ray structure of the ternary MTX-NADPH complex of the anthrax dihydrofolate reductase: a pharmacophore for dual-site inhibitor design (2009), J. Struct. Biol., 166, 162-171.
[Bag 2010] Bag, S.; Tawari, N.R.; Degani, M.S.; Queener, S.F. Design, synthesis, biological evaluation and computational investigation of novel inhibitors of dihydrofolate reductase of opportunistic pathogens (2010), Bioorg. Med. Chem., 18, 3187-3197.
[Marques 2010] Marques, S.M.; Enyedy, E.A.; Supuran, C.T.; Krupenko, N.I.; Krupenko, S.A.; Santos, M.A. Pteridine-sulfonamide conjugates as dual inhibitors of carbonic anhydrases and dihydrofolate reductase with potential antitumor activity (2010), Bioorg. Med. Chem., 18, 5081-5089.
[Gangjee 2010] Gangjee, A.; Jain, H.D.; Phan, J.; Guo, X.; Queener, S.F.; Kisliuk, R.L. 2,4-Diamino-5-methyl-6-substituted arylthio-furo[2,3-d]pyrimidines as novel classical and nonclassical antifolates as potential dual thymidylate synthase and dihydrofolate reductase inhibitors (2010), Bioorg. Med. Chem., 18, 953-961.
[Paulsen 2013] Paulsen, J.L.; Viswanathan, K.; Wright, D.L.; Anderson, A.C. Structural analysis of the active sites of dihydrofolate reductase from two species of Candida uncovers ligand-induced conformational changes shared among species (2013), Bioorg. Med. Chem. Lett., 23, 1279-1284.
[Osorio 2013] Osorio, E.; Aguilera, C.; Naranjo, N.; Mari­n, M.; Muskus, C. Biochemical characterization of the bifunctional enzyme dihydrofolate reductase-thymidylate synthase from Leishmania (Viannia) and its evaluation as a drug target (2013), Biomedica, 33, 393-401 .
[Srinivasan 2015a] Srinivasan, B.; Tonddast-Navaei, S.; Skolnick, J. Ligand binding studies, preliminary structure-activity relationship and detailed mechanistic characterization of 1-phenyl-6,6-dimethyl-1,3,5-triazine-2,4-diamine derivatives as inhibitors of Escherichia coli dihydrofolate reductase (2015), Eur. J. Med. Chem., 103, 600-614 .
[Garro Martinez 2017] Garro Martinez, J.; Andrada, M.; Vega-Hissi, E.; Garibotto, F.; Nogueras, M.; Rodri­guez, R.; Cobo, J.; Enriz, R.; Estrada, M. Dihydrofolate reductase inhibitors a quantitative structure-activity relationship study using 2D-QSAR and 3D-QSAR methods (2017), Med. Chem. Res., 26, 247-261 .
[Perez-Abraham 2016] Perez-Abraham, R.; Sanchez, K.; Alfonso, M.; Gubler, U.; Siekierka, J.; Goodey, N. Expression, purification and enzymatic characterization of Brugia malayi dihydrofolate reductase (2016), Protein Expr. Purif., 128, 81-85 .
[Bibi 2021] Bibi, M.; Qureshi, N.; Sadiq, A.; Farooq, U.; Hassan, A.; Shaheen, N.; Asghar, I.; Umer, D.; Ullah, A.; Khan, F.; Salman, M.; Bibi, A.; Rashid, U. Exploring the ability of dihydropyrimidine-5-carboxamide and 5-benzyl-2,4-diaminopyrimidine-based analogues for the selective inhibition of L. major dihydrofolate reductase (2021), Eur. J. Med. Chem., 210, 112986 .
[Tassone 2021] Tassone, G.; Landi, G.; Linciano, P.; Francesconi, V.; Tonelli, M.; Tagliazucchi, L.; Costi, M.P.; Mangani, S.; Pozzi, C. Evidence of pyrimethamine and cycloguanil analogues as dual inhibitors of Trypanosoma brucei pteridine reductase and dihydrofolate reductase (2021), Pharmaceuticals, 14, 636 .
[Tobias 2018] Tobias, A.M.; Toska, D.; Lange, K.; Eck, T.; Bhat, R.; Janson, C.A.; Rotella, D.P.; Gubler, U.; Goodey, N.M. Expression, purification, and inhibition profile of dihydrofolate reductase from the filarial nematode Wuchereria bancrofti (2018), PLoS ONE, 13, e0197173 .